A drug

## Properties
- Formula: C25H43N13O10. xH2SO4
- Source: Streptomyces vinaceus

## Efficacy
- Antibiotic

## Targets
- 50S ribosomal subunit
- 30S ribosomal subunit

Name of this drug: Viomycin sulfate (JAN)
KEGG drug D02270
Also called: Viomycin sulfate (TN)

## Classification
- Antimicrobials > Antibacterials > Protein biosynthesis inhibitor > Aminoglycoside
- Antimicrobials abbreviations > Antibacterials > Protein biosynthesis inhibitor > Aminoglycoside

## Comment
- Polypeptide

## Cross-references
- CAS: 37883-00-4
- PubChem: 7849329
- LigandBox: D02270
- NIKKAJI: J1.592.618J
